Pathway figure: The kinetic framework for programmed –1 ribosomal frameshifting
Paper: The many paths to frameshifting: kinetic modelling and analysis of the effects of different elongation steps on programmed –1 ribosomal frameshifting. Pei-Yu Liao, et al. Nucleic Acids Res. 2011 Jan;39(1):300-312. PMC3017607, F2
Possible Homo sapiens genes, matched automatically to the figure's text: EPO, MT-TA, POR

Caption: The kinetic framework for programmed –1 ribosomal frameshifting. Top: the procedure from PA to E0P0 represents translocation, which involves r1, r–1 (reversible EF-G binding), rTL0 (GTP hydrolysis, unlocking conformation change, tRNA movement and Pi release), and r45 (re-locking conformation change and EF-G dissociation). The E0P0 complex then undergoes aa-tRNA selection: from E0P0 to P0A0. The selection of aa-tRNA involves: k1, k–1 (reversible EF-Tu binding), k2, k–2 (reversible codon recognition), k345 (GTPase activation, GTP hydrolysis, EF-Tu conformation change and dissociation), and k6 (aa-tRNA rejection by proofreading), or k7 (aa-tRNA accommodation). The elongation cycle without a –1 PRF event results in synthesis of non-frameshift proteins (NFS). Pathway I in green suggests that –1 PRF occurs during the relocking step in the first translocation, leading to the formation of FSm. Pathway Ia indicates that the E02P02 complex may interact with a zero frame aa-tRNA and eventually produce FSz. Pathways II suggests that –1 PRF occurs during aa-tRNA selection and accommodation, resulting in FSz. Pathway III suggests that –1 PRF occurs during the second translocation step, resulting in FSz production.
